MNXR102784: Phosphatidylinositol 4-phosphate 5-kinase (C18:2,C18:1)

Reaction: 1-Phosphatidyl-1D-myo-inositol 4-phosphate (homo sapiens, C18:2, C18:1) + ATP = Phosphatidylinositol 4,5-bisphosphate (homo sapiens, C18:2, C18:1) + ADP
Not balanced or not checked.
Compounds:
- 1-Phosphatidyl-1D-myo-inositol 4-phosphate (homo sapiens, C18:2, C18:1) (MNXM146482; biggM:pail4p_hs_18_2_18_1)
- ATP (MNXM3; chebi:30616), C10H12N5O13P3, charge -4, SMILES NC1=NC=NC2=C1N=CN2[C@@H]1O[C@H](COP(=O)([O-])OP(=O)([O-])OP(=O)([O-])[O-])[C@@H](O)[C@H]1O
- Phosphatidylinositol 4,5-bisphosphate (homo sapiens, C18:2, C18:1) (MNXM147600; biggM:pail45p_hs_18_2_18_1)
- ADP (MNXM40333; chebi:456216), C10H12N5O10P2, charge -3, SMILES NC1=NC=NC2=C1N=CN2[C@@H]1O[C@H](COP(=O)([O-])OP(=O)([O-])[O-])[C@@H](O)[C@H]1O

The same reaction in each source database:
- BiGG PI4P5K_18_2_18_1 (Phosphatidylinositol 4-phosphate 5-kinase (C18:2,C18:1)): ADP C10H12N5O10P2 + H+ + Phosphatidylinositol 4,5-bisphosphate (homo sapiens, C18:2, C18:1) = ATP C10H12N5O13P3 + 1-Phosphatidyl-1D-myo-inositol 4-phosphate (homo sapiens, C18:2, C18:1)
